A human gene variant entry

[Variations]
  mutations; OmimVar: 160720

[Networks]
  Cytoskeleton in muscle cells (nt06539)

[Diseases]
  Distal arthrogryposis (H00811)
  Contractures, pterygia, and spondylocarpotarsal fusion syndrome (H02717)

Name of this variant: MYH3 mutation
KEGG variant 4621v1, Homo sapiens
Type: Loss of function
Gene: MYH3  myosin heavy chain 3

[References]
  Kamien B et al. Bi-allelic MYH3 loss-of-function variants cause a lethal form of contractures, pterygia, and spondylocarpotarsal fusion syndrome 1B. Neuromuscul Disord 32:445-449 (2022) PMID:35484034
